MNXR198126: 2-hydroxy-6-oxo-6-phenylhexa-2,4-dienoate reductase

Reaction: 2,6-dioxo-6-phenylhexa-3-enoate (MNXM1371072) + H(+) (MNXM1) + NADPH (MNXM738702) = 2,6-dioxo-6-phenylhexanoate (MNXM4272) + NADP(+) (MNXM5)
Mass and charge balanced.
Compounds:
- 2,6-dioxo-6-phenylhexa-3-enoate (MNXM1371072; chebi:64675), C12H9O4, charge -1, SMILES O=C([O-])C(=O)C=CCC(=O)C1=CC=CC=C1
- H(+) (MNXM1; mnx:PROTON), H, charge 1, SMILES [H+]
- NADPH (MNXM738702; chebi:57783), C21H26N7O17P3, charge -4, SMILES NC(=O)C1=CN([C@@H]2O[C@H](COP(=O)([O-])OP(=O)([O-])OC[C@H]3O[C@@H](N4C=NC5=C4N=CN=C5N)[C@H](OP(=O)([O-])[O-])[C@@H]3O)[C@@H](O)[C@H]2O)C=CC1
- 2,6-dioxo-6-phenylhexanoate (MNXM4272; chebi:57479), C12H11O4, charge -1, SMILES O=C([O-])C(=O)CCCC(=O)C1=CC=CC=C1
- NADP(+) (MNXM5; chebi:58349), C21H25N7O17P3, charge -3, SMILES NC(=O)C1=CC=C[N+]([C@@H]2O[C@H](COP(=O)([O-])OP(=O)([O-])OC[C@H]3O[C@@H](N4C=NC5=C4N=CN=C5N)[C@H](OP(=O)([O-])[O-])[C@@H]3O)[C@@H](O)[C@H]2O)=C1
EC numbers: 1.3.1.40 (2-hydroxy-6-oxo-6-phenylhexa-2,4-dienoate reductase)

The same reaction in each source database:
- ModelSEED rxn17221 (2-hydroxy-6-oxo-6-phenylhexa-2,4-dienoate reductase; 1.3.1.40-RXN.c; 2,6-dioxo-6-phenylhexanoate:NADP+ delta2-oxidoreductase; 2-hydroxy-6-oxo-phenylhexa-2,4-dienoate (reduced nicotinamide adenine dinucleotide phosphate) reductase): NADP + 2,6-Dioxo-6-phenylhexanoate = NADPH + H+ + 2-hydroxy-6-oxo-6-phenyl-2,4-hexadienoate
